Pathway figure: IP6 biosynthetic pathway
Paper: Versatile roles of inositol hexakisphosphate in the ubiquitin-proteasome system. Domnita-Valeria Rusnac, et al. Essays Biochem. 2026 Mar;69(5). PMC12954528, F1
Candidate Homo sapiens genes, from OCR of the figure and alias matching: IPMK, ITPK1, IPPK, IP6K2, IP6K1, IP6K3
Candidate Mus musculus genes, from OCR of the figure and alias matching: oh, Ipmk, Itpk1, Ippk, Ip6k2, Ip6k1, Ip6k3
